MNXR193844: reaction in the MetaNetX namespace

Reaction: (3-amino-4-hydroxyphenyl)arsonous acid (MNXM1132872) [side 1] = (3-amino-4-hydroxyphenyl)arsonous acid (MNXM1132872) [side 2]
Mass and charge balanced. Transport between compartments.
Compounds:
- (3-amino-4-hydroxyphenyl)arsonous acid (MNXM1132872; metacycM:CPD-24365), C6H8AsNO3, charge 0, SMILES NC1=C(O)C=CC([As](O)O)=C1

The same reaction in each source database:
- MetaCyc RXN-22355: (3-amino-4-hydroxyphenyl)arsonous acid [inside] => (3-amino-4-hydroxyphenyl)arsonous acid [outside]
